Pathway figure: DNA-driven cGAS-cGAMP-STING signaling mediates innate immune response
Paper: STING: a master regulator in the cancer-immunity cycle. Yuanyuan Zhu, et al. Mol Cancer. 2019;18:152. PMC6827255, Fig. 1
Automatic matches of the figure's words to Homo sapiens gene names (unchecked): IFNR, CGAS, STAT2, STAT1, TBK1, IRF3, IRF9

Caption: DNA-driven cGAS-cGAMP-STING signaling mediates innate immune response. The left cell exhibits the main components of cGAS-cGAMP-STING signaling pathway and IFN signaling pathway, and the right cell shows that IFN could activate neighbor cells in a paracrine manner and cGAMP could be transferred to neighbor cells through GAP junction
